L-ascorbate degradation IV (MetaCyc pathway; reactions matched in BKMS-react)

- no enzyme assigned; L-idonate 5-dehydrogenase (EC 1.1.1.264) [Escherichia coli K-12 idnD]; L-idonate 5-dehydrogenase (NAD+) (EC 1.1.1.366): L-idonate + NAD+ = 5-dehydro-D-gluconate + NADH + H+
   note: see R05684 (NADPH); The enzyme from Escherichia coli cannot oxidize D-gluconate to form 5-dehydrogluconate, a reaction that is catalyzed by |FRAME: GLUCONATE-5-DEHYDROGENASE-RXN "EC 1.1.1.69, gluconate 5-dehydrogenase"|.; natural substrates
   ids: KEGG R05683; MetaCyc 1.1.1.264-RXN_WOP,RXN-12107; SABIO-RK 5279; BRENDA BR26044_WOP
-  (EC 1.1.1); gluconate 2-dehydrogenase (EC 1.1.1.215) [Escherichia coli K-12 ghrB; Bacillus subtilis subsp. subtilis str. 168 yvcT]; D-2-hydroxyacid dehydrogenase (NADP+) (EC 1.1.1.272); 2,5-didehydrogluconate reductase (2-dehydro-L-gulonate-forming) (EC 1.1.1.346) [Escherichia coli K-12 dkgA, dkgB]: L-idonate + NADP+ = 2-keto-L-idonate + NADPH
   note: natural substrates
   ids: KEGG R08880; MetaCyc RXN0-7021; BRENDA BS187798
- no enzyme assigned: L-ascorbate + H2O = 2-keto-L-gulonate
   note: natural substrates
   ids: MetaCyc RXN-12108
- no enzyme assigned: 5-dehydro-D-gluconate = L-threo-tetruronate + glycolaldehyde
   note: natural substrates
   ids: MetaCyc RXN-12109
- no enzyme assigned: L-threo-tetruronate = L-tartrate
   note: natural substrates
   ids: MetaCyc RXN-12110
Gene names in square brackets are Swiss-Prot proteins with that EC number.